MNXR168260: monacolin J acid methylbutanoate transferase

Reaction: holo-[2-methylbutanoate polyketide synthase] + lovastatin carboxylate = (S)-2-methylbutanoyl-[2-methylbutanoate polyketide synthase] + monacolin J carboxylate
Not balanced or not checked.
Compounds:
- holo-[2-methylbutanoate polyketide synthase] (MNXM1090006; rheaG:10260)
- lovastatin carboxylate (MNXM146408; chebi:79038), C24H37O6, charge -1, SMILES CC[C@H](C)C(=O)O[C@H]1C[C@@H](C)C=C2C=C[C@H](C)[C@H](CC[C@@H](O)C[C@@H](O)CC(=O)[O-])[C@H]21
- (S)-2-methylbutanoyl-[2-methylbutanoate polyketide synthase] (MNXM1090007; rheaG:10261)
- monacolin J carboxylate (MNXM145769; chebi:79035), C19H29O5, charge -1, SMILES C[C@H]1C=C2C=C[C@H](C)[C@H](CC[C@@H](O)C[C@@H](O)CC(=O)[O-])[C@H]2[C@@H](O)C1
EC numbers: 2.3.1.238 (monacolin J acid methylbutanoate transferase)

The same reaction in each source database:
- Rhea 43064: monacolin J carboxylate + (S)-2-methylbutanoyl-[2-methylbutanoate polyketide synthase] = lovastatin carboxylate + holo-[2-methylbutanoate polyketide synthase]
